Level of organisation: Tissue
Organ: lung
Upstream events: Increased, recruitment of inflammatory cells; Alveolar collapse
Downstream events: Increased, activation of T (T) helper (h) type 2 cells; Decrease, Lung function; Inhibition of lung surfactant function; Reduced tidal volume
Taxa (evidence): mouse (high), human
Life stages: Adult (high)
Sex: Male (high), Female

Name: Loss of alveolar capillary membrane integrity
Key event 1498, AOP-Wiki

Part of:
- Substance interaction with the pulmonary resident cell membrane components leading to pulmonary fibrosis (AOP 173, as key event)
- Lung surfactant function inhibition leading to decreased lung function (AOP 302, as key event)

How it works:
The alveolar-capillary membrane (ACM) is the gas exchange surface of the lungs that is only ~0.3µm thick and is the largest surface area within the lung that separates the interior of the body from the environment. It is comprised of the microvascular endothelium, interstitium, and alveolar epithelium. As a consequence of its anatomical position, and the large surface area, it is the first point of contact for any inhaled pathogen, particles or toxic substances. Thus, ACM is subjected to injury constantly and rapidly repaired following the external insults without formation of fibrosis or scar tissue. The extent of ACM injury or how rapidly its integrity is restored is a pivotal determinant of whether the lung restores its normal functioning following an injury or is replaced by fibrotic lesion or scar tissue (Fukuda et al., 1987; Schwarz et al., 2001). Significant loss of endothelium and epithelium of the ACM results in loss of the barrier and membrane integrity. Increased membrane permeability leading to efflux of protein-rich fluid into the peribronchovascular interstitium and the distal airspaces of the lung, disruption of normal fluid transport via downregulated Na+ channels or malfunctioning Na+/K+ATPase pumps, loss of surfactant production, increased expression of epithelial or endothelial cell markers such as Intercellular adhesion molecule-1 (ICAM-1) or decreased expression of surfactant protein D (SP-D) are few of the markers of decreasing lung compliance arising from the lost integrity of ACM (Johnson and Matthay, 2010).
Literature evidence for its perturbation:
Bleomycin exposure causes alveolar barrier dysfunction (Miyoshi et al., 2013). Cigarette smoke impairs tight junction proteins and leads to altered permeability of the epithelial barrier (Schamberger et al., 2014). Exposure to bleomycin destroys the structural architecture of tight junctions, increases permeability, epithelial death and loss of specialised repair proteins such as claudins. Thoracic radiation and bleomycin induced lung injury results in decreased expression of E-cadherin and Aquaporin-5 (AQP5) expression (Almeida et al., 2013; Gabazza et al., 2004).
Repeated exposure to biopersistent toxic substances, pathogens or lung irritants initiate non-resolving inflammation and ACM injury (Costabel et al., 2012). Chronic inflammation mediated by overexpression of cytokines such as Interleukine (IL)-1 (Kolb et al., 2001), Tumor necrosis factor alpha (TNF-α) (Sime et al., 1998), T helper type 2 cytokine IL-13 or exposure to specific proteinases initiate ACM injury, leading to significant loss of the epithelium and endothelium of the ACM resulting loss of barrier integrity. In patients diagnosed with idiopathic pulmonary fibrosis (IPF), both type 1 pneumocyte & endothelial cell injury with ACM barrier loss is observed.
Bleomycin and silica exposure generate persistent inflammation and lung damage (Chua et al., 2005; Thrall and Scaliso, 1995). Exposure to single-walled carbon nanotubes (SWCNTs) induces persistent inflammation, granuloma formation and diffuse intestinal fibrosis in mice after pharyngeal aspiration (Shvedova et al., 2005). Multi-walled carbon nanotubes act as allergens and induce lung infiltration of eosinophils and cause airway hypersensitivity (Beamer et al., 2013). Inhaled particles induce chronic inflammation (Ernst et al., 2002; Hamilton et al., 2008; Thakur et al., 2008). Increased numbers of alveolar macrophages, neutrophils and eosinophils are observed in the bronchoalveolar lavage fluid (BALF) of patients suffering from IPF and chronic inflammation is associated with decreased survival (Parra et al., 2007; Schwartz et al., 1991; Yasuoka et al., 1985).
The BALF of patients diagnosed with interstitial diseases contains increased levels of 8-isoprostane (Psathakis et al., 2006) and carbonyl-modified proteins (Lenz et al., 1996), markers of oxidative modification of lipids and proteins. In vivo, increased reactive oxygen species (ROS) levels in rodents (Ghio et al., 1998) and enzymatic production of nitric oxide in rat alveolar macrophages is observed after asbestos exposure (Quinlan et al., 1998). Some nanoparticles induce oxidative stress that contributes to cellular toxicity (Shi et al., 2012). Nicotinamide adenine dinucleotide phosphate (NADPH) oxidase derived ROS is a critical determinant of the pulmonary response to SWCNTs in mice (Shvedova et al., 2008). Oxidative lipidomics analysis of the lungs of carbon nanotube (CNT)-exposed mice showed, phospholipid oxidation (Tyurina et al., 2011). ROS synthesis is suggested to be important for inflammosome activation involving NLR-related protein 3 complex, activated caspase-1 and IL-1β, which is observed following exposure to a variety of pro-inflammatory stimuli including, asbestos and crystalline silica (Cassel et al., 2008; Dostert et al., 2008) and long needle-like CNTs. In the case of asbestos, frustrated phagocytosis triggered ROS synthesis leads to inflammosome activation, which is associated with asbestos induced pathology (Dostert et al., 2008).

How it is measured or detected:
Proteinosis, BALF protein content:
Compromised ACM barrier integrity in vivo can be measured by measuring total protein or total albumin content in the BALF derived from experimental animals exposed to lung toxicants or in human patients suffering from lung fibrosis. In addition to albumin, the total urea in BALF is also a good indicator of the ACM integrity loss (Schmekel et al., 1992).
Cell type considerations:
ACM loss is a tissue level event. In vitro, assays with human cells are desired; however, the use of cells derived from experimental animals including alveolar macrophages, dendritic cells, epithelial cells, and neutrophils are routinely used. Primary cells are preferred over immortalised cell types that are in culture for a long period of time. In vitro, studies often assess the altered expression of pro-inflammatory mediators, increased ROS synthesis or oxidative stress and cytotoxicity events, an interplay between these three biological events occurring following exposure to stressors, is suggested to induce cell injury, which is reflective of tissue injury or loss of ACM (Halappanavar et al., 2019) in vivo.
Cytotoxicity assessment:
Cellular viability or cytotoxicity assays are the most commonly used endpoints to assess the leaky or compromised cell membrane. The most commonly employed method is the trypan blue exclusion assay – a dye exclusion assay where cells with intact membrane do not permit entry of the dye into cells and thus remain clear, whereas the dye diffuses into cells with damaged membrane turning them to blue colour. Other high throughput assays that use fluorescent DNA stains such as ethidium bromide or propidium iodide can also be used and cells that have incorporated the dye can be scored using flow cytometry.
Lactate dehydrogenase (LDH) release assay is a very sensitive cytotoxicity assay that measures the amount of LDH released in the media following membrane injury. The assay is based on measuring the reduction of nicotinamide adenine dinucleotide (NAD) and conversion of a tetrazolium dye that is measured at a wavelength of 490 nm.
The Calcein AM assay depends on the hydrolysis of calcein AM (a non-fluorescent hydrophobic compound that permeates live cells by simple diffusion) by non-specific intracellular esterases resulting in production of calcein, a hydrophilic and strongly fluorescent compound that is readily released into the cell culture media by the damaged cells.
Although the above mentioned assays work for almost all chemicals, insoluble substances such as nanomaterials can confound the assay by inhibiting the enzyme activity or interfering with the absorbance reading. Thus, care must be taken to include appropriate controls in the assays.
Transepithelial/transendothelial electrical resistance (TEER):
TEER is an accepted quantitative technique that measures the integrity of tight junctions in cell culture models of endothelial and epithelial cell monolayers. They are based on measuring ohmic resistance or measuring impedance across a wide range of frequencies.
Other:
The other methods include targeted reverse transcription polymerase chain reaction (RT-PCR) or enzyme-linked immunosorbent assays (ELISA) for tight junction proteins, cell adhesion molecules and inflammatory mediators such as Interferon gamma (IFN-γ), IL-10, and IL-13. Advanced in vitro co-culture models, like the EpiAlveolar model system, and other similar systems present an intact capillary membrane that can be used to assess loss in the membrane integrity (via TEER) after exposure to pro-fibrotic stressors like crystalline silica and Transforming growth factor beta (TGF-β) (Barasova et al., 2020, Kasper et al., 2011).

References:
1. Almeida C, Nagarajan D, Tian J, Leal SW, Wheeler K, Munley M, Blackstock W, Zhao W. The role of alveolar epithelium in radiation-induced lung injury. PLoS One. 2013;8(1):e53628. doi: 10.1371/journal.pone.0053628.
2. Barosova H, Maione AG, Septiadi D, Sharma M, Haeni L, Balog S, O'Connell O, Jackson GR, Brown D, Clippinger AJ, Hayden P, Petri-Fink A, Stone V, Rothen-Rutishauser B. Use of EpiAlveolar Lung Model to Predict Fibrotic Potential of Multiwalled Carbon Nanotubes. ACS Nano. 2020 Apr 28;14(4):3941-3956. doi: 10.1021/acsnano.9b06860.
3. Beamer CA, Girtsman TA, Seaver BP, Finsaas KJ, Migliaccio CT, Perry VK, Rottman JB, Smith DE, Holian A. IL-33 mediates multi-walled carbon nanotube (MWCNT)-induced airway hyper-reactivity via the mobilization of innate helper cells in the lung. Nanotoxicology. 2013 Sep;7(6):1070-81. doi: 10.3109/17435390.2012.702230.
4. Cassel SL, Eisenbarth SC, Iyer SS, Sadler JJ, Colegio OR, Tephly LA, Carter AB, Rothman PB, Flavell RA, Sutterwala FS. The Nalp3 inflammasome is essential for the development of silicosis. Proc Natl Acad Sci U S A. 2008 Jul 1;105(26):9035-40. doi: 10.1073/pnas.0803933105.
5. Chua F, Gauldie J, Laurent GJ. Pulmonary fibrosis: searching for model answers. Am J Respir Cell Mol Biol. 2005 Jul;33(1):9-13. doi: 10.1165/rcmb.2005-0062TR.
6. Costabel U, Bonella F, Guzman J. Chronic hypersensitivity pneumonitis. Clin Chest Med. 2012 Mar;33(1):151-63. doi: 10.1016/j.ccm.2011.12.004.
7. Dostert C, Pétrilli V, Van Bruggen R, Steele C, Mossman BT, Tschopp J. Innate immune activation through Nalp3 inflammasome sensing of asbestos and silica. Science. 2008 May 2;320(5876):674-7. doi: 10.1126/science.1156995.
8. Ernst H, Rittinghausen S, Bartsch W, Creutzenberg O, Dasenbrock C, Görlitz BD, Hecht M, Kairies U, Muhle H, Müller M, Heinrich U, Pott F. Pulmonary inflammation in rats after intratracheal instillation of quartz, amorphous SiO2, carbon black, and coal dust and the influence of poly-2-vinylpyridine-N-oxide (PVNO). Exp Toxicol Pathol. 2002 Aug;54(2):109-26. doi: 10.1078/0940-2993-00241.
9. Fukuda Y, Ishizaki M, Masuda Y, Kimura G, Kawanami O, Masugi Y. The role of intraalveolar fibrosis in the process of pulmonary structural remodeling in patients with diffuse alveolar damage. Am J Pathol. 1987 Jan;126(1):171-82.
10. Gabazza EC, Kasper M, Ohta K, Keane M, D'Alessandro-Gabazza C, Fujimoto H, Nishii Y, Nakahara H, Takagi T, Menon AG, Adachi Y, Suzuki K, Taguchi O. Decreased expression of aquaporin-5 in bleomycin-induced lung fibrosis in the mouse. Pathol Int. 2004 Oct;54(10):774-80. doi: 10.1111/j.1440-1827.2004.01754.x.
11. Ghio AJ, Kadiiska MB, Xiang QH, Mason RP. In vivo evidence of free radical formation after asbestos instillation: an ESR spin trapping investigation. Free Radic Biol Med. 1998 Jan 1;24(1):11-7. doi: 10.1016/s0891-5849(97)00063-4.
12. Halappanavar S, van den Brule S, Nymark P, Gaté L, Seidel C, Valentino S, Zhernovkov V, Høgh Danielsen P, De Vizcaya A, Wolff H, Stöger T, Boyadziev A, Poulsen SS, Sørli JB, Vogel U. Adverse outcome pathways as a tool for the design of testing strategies to support the safety assessment of emerging advanced materials at the nanoscale. Part Fibre Toxicol. 2020 May 25;17(1):16. doi: 10.1186/s12989-020-00344-4.
13. Hamilton RF Jr, Thakur SA, Holian A. Silica binding and toxicity in alveolar macrophages. Free Radic Biol Med. 2008 Apr 1;44(7):1246-58. doi: 10.1016/j.freeradbiomed.2007.12.027.
14. Johnson ER, Matthay MA. Acute lung injury: epidemiology, pathogenesis, and treatment. J Aerosol Med Pulm Drug Deliv. 2010 Aug;23(4):243-52. doi: 10.1089/jamp.2009.0775.
15. Kasper J, Hermanns MI, Bantz C, Maskos M, Stauber R, Pohl C, Unger RE, Kirkpatrick JC. Inflammatory and cytotoxic responses of an alveolar-capillary coculture model to silica nanoparticles: comparison with conventional monocultures. Part Fibre Toxicol. 2011 Jan 27;8(1):6. doi: 10.1186/1743-8977-8-6.
16. Kolb M, Margetts PJ, Anthony DC, Pitossi F, Gauldie J. Transient expression of IL-1beta induces acute lung injury and chronic repair leading to pulmonary fibrosis. J Clin Invest. 2001 Jun;107(12):1529-36. doi: 10.1172/JCI12568.
17. Lenz AG, Costabel U, Maier KL. Oxidized BAL fluid proteins in patients with interstitial lung diseases. Eur Respir J. 1996 Feb;9(2):307-12. doi: 10.1183/09031936.96.09020307.
18. Miyoshi K, Yanagi S, Kawahara K, Nishio M, Tsubouchi H, Imazu Y, Koshida R, Matsumoto N, Taguchi A, Yamashita S, Suzuki A, Nakazato M. Epithelial Pten controls acute lung injury and fibrosis by regulating alveolar epithelial cell integrity. Am J Respir Crit Care Med. 2013 Feb 1;187(3):262-75. doi: 10.1164/rccm.201205-0851OC.
19. Parra ER, Kairalla RA, Ribeiro de Carvalho CR, Eher E, Capelozzi VL. Inflammatory cell phenotyping of the pulmonary interstitium in idiopathic interstitial pneumonia. Respiration. 2007;74(2):159-69. doi: 10.1159/000097133.
20. Psathakis K, Mermigkis D, Papatheodorou G, Loukides S, Panagou P, Polychronopoulos V, Siafakas NM, Bouros D. Exhaled markers of oxidative stress in idiopathic pulmonary fibrosis. Eur J Clin Invest. 2006 May;36(5):362-7. doi: 10.1111/j.1365-2362.2006.01636.x.
21. Quinlan TR, BeruBe KA, Hacker MP, Taatjes DJ, Timblin CR, Goldberg J, Kimberley P, O'Shaughnessy P, Hemenway D, Torino J, Jimenez LA, Mossman BT. Mechanisms of asbestos-induced nitric oxide production by rat alveolar macrophages in inhalation and in vitro models. Free Radic Biol Med. 1998 Mar 15;24(5):778-88. doi: 10.1016/s0891-5849(97)00357-2.
22. Schamberger AC, Mise N, Jia J, Genoyer E, Yildirim AÖ, Meiners S, Eickelberg O. Cigarette smoke-induced disruption of bronchial epithelial tight junctions is prevented by transforming growth factor-β. Am J Respir Cell Mol Biol. 2014 Jun;50(6):1040-52. doi: 10.1165/rcmb.2013-0090OC.
23. Schmekel B, Bos JA, Khan AR, Wohlfart B, Lachmann B, Wollmer P. Integrity of the alveolar-capillary barrier and alveolar surfactant system in smokers. Thorax. 1992 Aug;47(8):603-8. doi: 10.1136/thx.47.8.603.
24. Schwartz DA, Helmers RA, Dayton CS, Merchant RK, Hunninghake GW. Determinants of bronchoalveolar lavage cellularity in idiopathic pulmonary fibrosis. J Appl Physiol (1985). 1991 Nov;71(5):1688-93. doi: 10.1152/jappl.1991.71.5.1688.
25. Schwarz MA. Acute lung injury: cellular mechanisms and derangements. Paediatr Respir Rev. 2001 Mar;2(1):3-9. doi: 10.1053/prrv.2000.0095.
26. Shi J, Karlsson HL, Johansson K, Gogvadze V, Xiao L, Li J, Burks T, Garcia-Bennett A, Uheida A, Muhammed M, Mathur S, Morgenstern R, Kagan VE, Fadeel B. Microsomal glutathione transferase 1 protects against toxicity induced by silica nanoparticles but not by zinc oxide nanoparticles. ACS Nano. 2012 Mar 27;6(3):1925-38. doi: 10.1021/nn2021056.
27. Shvedova AA, Kisin ER, Mercer R, Murray AR, Johnson VJ, Potapovich AI, Tyurina YY, Gorelik O, Arepalli S, Schwegler-Berry D, Hubbs AF, Antonini J, Evans DE, Ku BK, Ramsey D, Maynard A, Kagan VE, Castranova V, Baron P. Unusual inflammatory and fibrogenic pulmonary responses to single-walled carbon nanotubes in mice. Am J Physiol Lung Cell Mol Physiol. 2005 Nov;289(5):L698-708. doi: 10.1152/ajplung.00084.2005.
28. Shvedova AA, Kisin ER, Murray AR, Kommineni C, Castranova V, Fadeel B, Kagan VE. Increased accumulation of neutrophils and decreased fibrosis in the lung of NADPH oxidase-deficient C57BL/6 mice exposed to carbon nanotubes. Toxicol Appl Pharmacol. 2008 Sep 1;231(2):235-40. doi: 10.1016/j.taap.2008.04.018.
29. Sime PJ, Marr RA, Gauldie D, Xing Z, Hewlett BR, Graham FL, Gauldie J. Transfer of tumor necrosis factor-alpha to rat lung induces severe pulmonary inflammation and patchy interstitial fibrogenesis with induction of transforming growth factor-beta1 and myofibroblasts. Am J Pathol. 1998 Sep;153(3):825-32. doi: 10.1016/s0002-9440(10)65624-6.
30. Thakur SA, Hamilton RF Jr, Holian A. Role of scavenger receptor a family in lung inflammation from exposure to environmental particles. J Immunotoxicol. 2008 Apr;5(2):151-7. doi: 10.1080/15476910802085863.
31. Thrall, R. S., & Scaliso, P. J. (1995). Bleomycin. Pulmonary Fibrosis. Edited by SH Phan, RS Thrall.
31. Tyurina YY, Kisin ER, Murray A, Tyurin VA, Kapralova VI, Sparvero LJ, Amoscato AA, Samhan-Arias AK, Swedin L, Lahesmaa R, Fadeel B, Shvedova AA, Kagan VE. Global phospholipidomics analysis reveals selective pulmonary peroxidation profiles upon inhalation of single-walled carbon nanotubes. ACS Nano. 2011 Sep 27;5(9):7342-53. doi: 10.1021/nn202201j.
32. Yasuoka S, Nakayama T, Kawano T, Ogushi F, Doi H, Hayashi H, Tsubura E. Comparison of cell profiles of bronchial and bronchoalveolar lavage fluids between normal subjects and patients with idiopathic pulmonary fibrosis. Tohoku J Exp Med. 1985 May;146(1):33-45. doi: 10.1620/tjem.146.33.